Ankrah2021 - Genome scale metabolic model of Drosophila gut microbe Acetobacter pomorum (BioModels MODEL2002040003): Citric acid cycle
Organism: Acetobacter pomorum
11 reactions and 14 genes.

- L-Malate <=> Fumarate + H2O in the cytoplasm. Fumarase (EC 4.2.1.2), encoded by ApDm4_1367 or ApDm4_0138.
- Fumarate + Ubiquinol-8 => Ubiquinone-8 + Succinate in the cytoplasm. Fumarate reductase (EC 1.3.5.4), encoded by (ApDm4_1856 and ApDm4_1857) or (ApDm4_1854 and ApDm4_1853).
- 2-Demethylmenaquinol 8 + Fumarate => 2-Demethylmenaquinone 8 + Succinate in the cytoplasm. Fumarate reductase (EC 1.3.99.1), encoded by (ApDm4_1856 and ApDm4_1857) or (ApDm4_1854 and ApDm4_1853).
- L-Malate + Ubiquinone-8 => Oxaloacetate + Ubiquinol-8 in the cytoplasm. Malate dehydrogenase (ubiquinone 8 as acceptor) (EC 1.1.5.4), encoded by ApDm4_0664.
- Acetyl-CoA + H2O + Oxaloacetate => Citrate + CoA + H+ in the cytoplasm. Citrate synthase (EC 2.3.3.1), encoded by ApDm4_0754.
- Citrate <=> cis-Aconitate + H2O in the cytoplasm. Aconitase (half-reaction A, Citrate hydro-lyase) (EC 4.2.1.3), encoded by ApDm4_1386.
- cis-Aconitate + H2O <=> Isocitrate in the cytoplasm. Aconitase (half-reaction B, Isocitrate hydro-lyase) (EC 4.2.1.3), encoded by ApDm4_1386.
- Isocitrate + NAD+ <=> 2-Oxoglutarate + CO2 + NADH in the cytoplasm. Isocitrate dehydrogenase (NAD) (EC 1.1.1.41), encoded by ApDm4_0782.
- Isocitrate + NADP+ <=> 2-Oxoglutarate + CO2 + NADPH in the cytoplasm. Isocitrate dehydrogenase (NADP) (EC 1.1.1.42), encoded by ApDm4_2699.
- 2-Oxoglutarate + CoA + NAD+ => CO2 + NADH + Succinyl-CoA in the cytoplasm. 2-Oxogluterate dehydrogenase (EC 1.2.4.2, 2.3.1.61, 1.8.1.4), encoded by ApDm4_2551 and ApDm4_2549 and ApDm4_2550.
- L-Malate + Menaquinone 8 => Menaquinol 8 + Oxaloacetate in the cytoplasm. Malate dehydrogenase (menaquinone 8 as acceptor) (EC 1.1.5.4), encoded by ApDm4_0664.

Genes: ApDm4_1386, ApDm4_0782, ApDm4_2699, ApDm4_2551, ApDm4_2549, ApDm4_2550, ApDm4_1367, ApDm4_0138, ApDm4_1856, ApDm4_1857, ApDm4_1854, ApDm4_1853, ApDm4_0754, ApDm4_0664